# fatty acid oxidation complex, α component (Fatty acid oxidation complex subunit alpha, fadB, UniProt B7L9A7)

Organism: Escherichia coli 55989
EC: 4.2.1.17; 5.1.2.3; 5.3.3.8; 1.1.1.35

## Reactions catalysed
3-Hydroxyhexanoyl-CoA => (2E)-Hexenoyl-CoA

## Function
Involved in the aerobic and anaerobic degradation of long-chain fatty acids via beta-oxidation cycle. Catalyzes the formation of 3-oxoacyl-CoA from enoyl-CoA via L-3-hydroxyacyl-CoA. It can also use D-3-hydroxyacyl-CoA and cis-3-enoyl-CoA as substrate.